trospium chloride
organism not stated, Comparative Toxicogenomics Database, MeSH C003330

Interactions in context:
- ABCB1 protein results in increased metabolism of trospium chloride (PMID 25466967)
